Curated chemical-gene interactions, Comparative Toxicogenomics Database
Organism: Homo sapiens

The compound results in decreased activity of protein:
- ODC1 (PMID 3986791)

Interactions in context:
- the compound inhibits the reaction [Pyruvaldehyde promotes the reaction [CP protein binds to CP protein]] (PMID 16756764)
- DEK protein results in decreased chemical synthesis of the compound (PMID 28558019)
- the compound inhibits the reaction [HTT protein binds to HTT protein] (PMID 11032734)
- the compound binds to and results in increased stability of and affects the activity of SLC16A1 protein (PMID 29851333)
- SLC26A4 protein results in increased transport of the compound (PMID 10644529)
- the compound promotes the reaction [Copper binds to SOD1 protein] (PMID 15620721)
- the compound promotes the reaction [SOD1 protein results in increased metabolism of Hydrogen Peroxide] (PMID 19243126)
- the compound inhibits the reaction [sodium bichromate results in increased expression of TP53 protein] (PMID 10942736)
- the compound inhibits the reaction [Potassium Dichromate results in increased expression of VEGFA protein] (PMID 12213806)

Effects on cell and tissue processes:
- the compound inhibits the reaction [[sodium bichromate results in increased abundance of chromium hexavalent ion] which results in increased apoptotic process], in Prostate, Cell Line, Tumor (PMID 14971653)
- [bisphenol F affects formate biosynthetic process] which results in decreased secretion of the compound, in Hep G2 Cells (PMID 31121516)
- [bisphenol S affects formate biosynthetic process] which results in decreased secretion of the compound, in Hep G2 Cells (PMID 31121516)

Compound: formic acid (MeSH C030544)
